Curated chemical-gene interactions, Comparative Toxicogenomics Database
Organism: Homo sapiens

Interactions in context:
- [the compound results in increased activity of INSR protein mutant form] which results in decreased expression of BCL2L1 mRNA (PMID 29330302)
- [the compound results in increased activity of IGF1R protein mutant form] which results in increased expression of EGR3 mRNA (PMID 29330302)
- [the compound results in increased activity of INSR protein mutant form] which results in decreased expression of HK2 mRNA (PMID 29330302)
- [the compound results in increased activity of INSR protein mutant form] which results in decreased expression of JUN mRNA (PMID 29330302)

Effects on cell and tissue processes:
- [the compound results in increased activity of IGF1R protein mutant form] which results in increased activation of protein kinase B activity, in MCF-7 Cells (PMID 29330302)
- [the compound results in increased activity of INSR protein mutant form] which results in increased activation of protein kinase B activity, in MCF-7 Cells (PMID 29330302)
- [the compound results in increased activity of IGF1R protein mutant form] inhibits the reaction [Staurosporine results in increased positive regulation of apoptotic process], in MCF-7 Cells (PMID 29330302)
- [the compound results in increased activity of IGF1R protein mutant form] which results in increased positive regulation of cell population proliferation, in MCF-7 Cells (PMID 29330302)
- [the compound results in increased activity of IGF1R protein mutant form] which results in increased positive regulation of glucose import, in MCF-7 Cells (PMID 29330302)
- [the compound results in increased activity of INSR protein mutant form] which results in increased positive regulation of glucose import, in MCF-7 Cells (PMID 29330302)

Compound: AP20187 (MeSH C463061)
